IRF2 (interferon regulatory factor 2)
Homo sapiens, HTRIdb

Content: experimentally verified transcription factor binding to human genes, grouped by technique and paper

Chromatin Immunoprecipitation, PMID 17036321 (1):
CASP8

Dnase I Footprinting, PMID 21050451 (1):
CEACAM1

Electrophoretic Mobility Shift Assay, PMID 21190945 (1):
BLMH
